Target: SEM1
Organism: Homo sapiens
Identifier: Q6ZVN7
Protein name: Putative protein SEM1, isoform 2

Regulation collected from pathway and interaction resources:
- Signalling regulators without a cited paper, each inhibits SEM1: SNCA [Wang]
- E2F4 (Transcription factor E2F4) regulates transcription of SEM1 [HTRIdb; PMID 17531812]
- FOXP3 (Forkhead box protein P3) regulates transcription of SEM1 [HTRIdb; PMID 20554955]
- Small molecules without a cited paper, each acts on SEM1: 11556711, 25183872, 387447 [CancerDrugsDB]
- Binding partners, no direction known: PAAF1 [HINT, Wang; PMID 24811749, 35271311]; PCID2 [BioGRID, DIP, HINT, HPRD, HuRI, IntAct, Lit-BM-17, SPIKE; PMID 22343721, 35271311, 16189514, 32296183, 16239144, 24515614, 17145710]; PSMC2 [HINT, Wang; PMID 24811749, 35271311]; PSMC5 [HINT, Wang; PMID 30479383, 35271311]; PSMD10 [HINT, Wang; PMID 24811749, 35271311]; PSMD11 [HINT, Wang; PMID 27342858, 35271311]; PSMD3 [HINT, IntAct, Lit-BM-17, Wang; PMID 17563742, 27342858, 27428775, 27791164, 28541292, 29636472, 30479383, 32783951, 35271311, 35477760, 35858375, 25416956, 15610744, 16239144, 18775730, 24515614]; PSMD6 [HINT, Lit-BM-17, Wang; PMID 17563742, 27342858, 27428775, 27791164, 28292943, 28541292, 29636472, 30479383, 32783951, 35271311, 35477760, 35858375, 18775730, 24515614]; PSMD8 [HINT, Wang; PMID 30479383]; PSME1 [HINT, Wang; PMID 24811749, 35271311]; PSME4 [HINT, Wang; PMID 24811749, 35271311]; RAD23B [HINT, Wang; PMID 24811749, 35271311]; UBC [BioGRID, HINT; PMID 34272906, 24811749]; UBE3C [HINT, Wang; PMID 24811749, 35271311]; UCHL5 [HINT, Wang; PMID 24811749, 35271311]

Intercellular roles and location: intracellular